Candidate Homo sapiens genes, from OCR of the figure and alias matching: PAH, AHR, PLA2R1

Caption: Several different hypothetical mechanisms of PM2.5 pathogenicity. (A) PLA2R1 has been demonstrated to be expressed in human respiratory epithelial cells. PM2.5 is mainly composed of polycyclic aromatic hydrocarbons (PAHs) and metals. After entering the respiratory tract, the alkalinization effect of PM2.5 on the airway may enhance the expression of PLA2R1. This conjecture has not been supported by direct evidence. (B) The oxidative stress response caused by PM2.5 in the respiratory system may cause changes in miRNAs. The promotion of ROS and the inhibition of miRNAs by PM2.5 may increase the expression of PLA2R1. (C) PAH components in PM2.5 have been shown to play a role in the imbalance of Th17/Treg ratio. This component uses AhR as a channel. It is not clear how AhR affects the enhancement of Th17 immune pathway, but miRNAs may be one of them.
Paper: MicroRNAs: Potential mediators between particulate matter 2.5 and Th17/Treg immune disorder in primary membranous nephropathy. Xiaoshan Zhou, et al. Front Pharmacol. 2022;13:968256. PMC9532747, F1
Pathway figure: MicroRNAs: Potential mediators between particulate matter 2.5 and Th17/Treg immune disorder in primary membranous nephropathy
